Ligand: MRS1088
Type: synthetic organic

Targets:
- A2A receptor [ADORA2A] (antagonist; pKi 4.3; human; PMID 8691424)
- A3 receptor [ADORA3] (antagonist; pKi 6.1; human; PMID 8691424)